6-phosphofructokinase
KEGG ortholog K24182
Symbol: PFK9
EC: 2.7.1.11

Reactions catalysed
ATP + D-Fructose 6-phosphate <=> ADP + D-Fructose 1,6-bisphosphate (R00756)
ATP + beta-D-Fructose 6-phosphate <=> ADP + beta-D-Fructose 1,6-bisphosphate (R04779)

Pathways
Glycolysis / Gluconeogenesis (map00010)
Pentose phosphate pathway (map00030)
Fructose and mannose metabolism (map00051)
Methane metabolism (map00680)
Metabolic pathways (map01100)
Biosynthesis of secondary metabolites (map01110)
Microbial metabolism in diverse environments (map01120)
Carbon metabolism (map01200)

Modules
Glycolysis (Embden-Meyerhof pathway), glucose => pyruvate (M00001)

Functional classification
Enzymes > 2. Transferases > 2.7  Transferring phosphorus-containing groups > 2.7.1  Phosphotransferases with an alcohol group as acceptor > 2.7.1.11  6-phosphofructokinase

Cross-references
GO: 0003872

References
Mony BM et al. Plant-like phosphofructokinase from Plasmodium falciparum belongs to a novel class of ATP-dependent enzymes. Int J Parasitol 39:1441-53 (2009) doi:10.1016/j.ijpara.2009.05.011
